Reaction: diphosphate + beta-Pinacene = (2E,6E,10E)-geranylgeranyl diphosphate
Not balanced or not checked.
Compounds:
- diphosphate (MNXM11; chebi:33019), HO7P2, charge -3, SMILES [H]OP(=O)([O-])OP(=O)([O-])[O-]
- beta-Pinacene (MNXM1372177; keggC:C22052), C20H34, charge 0, SMILES C/C1=C\CC/C(C)=C/CC(C(C)C)CC/C(C)=C/CC1
- (2E,6E,10E)-geranylgeranyl diphosphate (MNXM728266; chebi:58756), C20H33O7P2, charge -3, SMILES CC(C)=CCC/C(C)=C/CC/C(C)=C/CC/C(C)=C/COP(=O)([O-])OP(=O)([O-])[O-]

The same reaction in each source database:
- KEGG: Geranylgeranyl diphosphate <=> beta-Pinacene + Diphosphate

Names: geranylgeranyl-diphosphate diphosphate-lyase (cyclizing, beta-pinacene-forming); beta-pinacene synthase
EC numbers: 4.2.3.200 (beta-pinacene synthase)
Source identifiers: KEGG R12269
MetaNetX MNXR198391
